iYali: beta-Alanine metabolism
Organism: Yarrowia lipolytica
19 reactions and 11 genes.

1. aldehyde dehydrogenase (acetaldehyde, NADP) (y000173), EC 1.2.1.4
   acetaldehyde + H2O + NADP(+) => acetate + 2 H+ + NADPH  (cytoplasm)
   Genes: YALI0C03025g or YALI0D07942g or YALI0E00264g or YALI0F04444g
   Evidence: PMID 15256563
   Note: Reaction included due to orthology with S. cerevisiae gene, added by getModelFromHomology

2. aldehyde dehydrogenase (acetylaldehyde, NAD) (y000174), EC 1.2.1.5
   acetaldehyde + H2O + NAD => acetate + 2 H+ + NADH  (mitochondrion)
   Genes: YALI0C03025g or YALI0D07942g or YALI0E00264g or YALI0F04444g
   Evidence: PMID 15256563
   Note: Reaction included due to orthology with S. cerevisiae gene, added by getModelFromHomology

3. aldehyde dehydrogenase (acetylaldehyde, NADP) (y000175), EC 1.2.1.5
   acetaldehyde + H2O + NADP(+) => acetate + 2 H+ + NADPH  (mitochondrion)
   Genes: YALI0C03025g or YALI0D07942g or YALI0E00264g or YALI0F04444g
   Evidence: PMID 15256563
   Note: Reaction included due to orthology with S. cerevisiae gene, added by getModelFromHomology Closed in the default model.

4. aldehyde dehydrogenase (indole-3-acetaldehyde, NAD) (y000176), EC 1.2.1.5
   H2O + indol-3-ylacetaldehyde + NAD => 2 H+ + indole-3-acetate + NADH  (mitochondrion)
   Genes: YALI0C03025g or YALI0D07942g or YALI0E00264g or YALI0F04444g
   Note: Reaction included due to orthology with S. cerevisiae gene, added by getModelFromHomology

5. aldehyde dehydrogenase (indole-3-acetaldehyde, NADP) (y000177), EC 1.2.1.4
   H2O + indol-3-ylacetaldehyde + NADP(+) => 2 H+ + indole-3-acetate + NADPH  (cytoplasm)
   Genes: YALI0C03025g or YALI0D07942g or YALI0E00264g or YALI0F04444g
   Note: Reaction included due to orthology with S. cerevisiae gene, added by getModelFromHomology

6. aldehyde dehydrogenase (indole-3-acetaldehyde, NADP) (y000178), EC 1.2.1.5
   H2O + indol-3-ylacetaldehyde + NADP(+) => 2 H+ + indole-3-acetate + NADPH  (mitochondrion)
   Genes: YALI0C03025g or YALI0D07942g or YALI0E00264g or YALI0F04444g
   Evidence: PMID 9675847
   Note: Reaction included due to orthology with S. cerevisiae gene, added by getModelFromHomology

7. aldehyde dehydrogenase (phenylacetaldehyde, NAD) (y000185), EC 1.2.1.3
   H2O + NAD + phenylacetaldehyde => 2 H+ + NADH + phenylacetic acid  (cytoplasm)
   Genes: YALI0C03025g or YALI0D07942g or YALI0E00264g or YALI0F04444g
   Evidence: PMID 8801420
   Note: Reaction included due to bidirectional BLAST with S. cerevisiae gene, added by getModelFromHomology

8. Aminobutyraldehyde dehydrogenase (y000201), EC 1.2.1.5
   4-aminobutanal + H2O + NAD => gamma-aminobutyrate + 2 H+ + NADH  (mitochondrion)
   Genes: YALI0C03025g or YALI0D07942g or YALI0E00264g or YALI0F04444g

9. poylamine oxidase (y000936), EC 1.5.3.17
   N(1)-acetylspermine + H2O + oxygen => N(1)-acetylspermidine + 3-aminopropanal + hydrogen peroxide  (cytoplasm)
   Genes: YALI0B23430g
   Evidence: PMID 12670477
   Note: Reaction curated in iYali4.0

10. polyamine oxidase (y000929), EC 1.5.3.17
   N(1)-acetylspermidine + H2O + oxygen => N-acetylputrescine + 3-aminopropanal + hydrogen peroxide  (cytoplasm)
   Genes: YALI0B23430g
   Evidence: PMID 12670477
   Note: Reaction curated in iYali4.0

11. aldehyde dehydrogenase (3-aminopropanal, NAD) (y000172), EC 1.2.1.3
   3-aminopropanal + H2O + NAD => beta-alanine + 2 H+ + NADH  (cytoplasm)
   Genes: YALI0C03025g or YALI0D07942g or YALI0E00264g or YALI0F04444g
   Evidence: PMID 12586697
   Note: Reaction included due to bidirectional BLAST with S. cerevisiae gene, added by getModelFromHomology

12. pantothenate synthase (y000843), EC 6.3.2.1
   (R)-pantoate + ATP + beta-alanine => (R)-pantothenate + AMP + diphosphate + H+  (cytoplasm)
   Genes: YALI0B06006g
   Note: Reaction included due to orthology and bidirectional BLAST with S. cerevisiae gene, added by getModelFromHomology

13. spermidine synthase (y001001), EC 2.5.1.16
   putrescine + S-adenosylmethioninamine => 5'-S-methyl-5'-thioadenosine + H+ + spermidine  (cytoplasm)
   Genes: YALI0E04763g or YALI0E33143g

14. spermine synthase (y001002), EC 2.5.1.22
   S-adenosylmethioninamine + spermidine => 5'-S-methyl-5'-thioadenosine + H+ + spermine  (cytoplasm)
   Genes: YALI0E04763g or YALI0E33143g

15. poylamine oxidase (y000937), EC 1.5.3.17
   H2O + oxygen + spermine => 3-aminopropanal + hydrogen peroxide + spermidine  (cytoplasm)
   Genes: YALI0B23430g
   Evidence: PMID 12670477
   Note: Reaction curated in iYali4.0

16. acetaldehyde dehydrogenase (y002116), EC 1.2.1.3
   acetaldehyde + H2O + NAD => acetate + H+ + NADH  (cytoplasm)
   Genes: YALI0C03025g or YALI0D07942g or YALI0E00264g or YALI0F04444g
   Note: Reaction included due to bidirectional BLAST with S. cerevisiae gene, added by getModelFromHomology

17. L-aspartate 1-carboxy-lyase (beta-alanine-forming) (y300062), EC 4.1.1.15
   H+ + L-aspartate => beta-alanine + CO2  (cytoplasm)
   Genes: YALI0F08415g or YALI0C16753g
   Note: Reaction included from KEGG

18. 4-aminobutyrate transaminase (y000068), EC 2.6.1.19
   2-oxoglutarate + gamma-aminobutyrate => L-glutamate + succinic semialdehyde  (cytoplasm)
   Genes: YALI0E18238g
   Evidence: PMID 10590462
   Note: Reaction included due to bidirectional BLAST with S. cerevisiae gene, added by getModelFromHomology

19. glutamate decarboxylase (y000469), EC 4.1.1.15
   H+ + L-glutamate => CO2 + gamma-aminobutyrate  (cytoplasm)
   Genes: YALI0F08415g
   Evidence: PMID 11031268
   Note: Reaction included due to orthology and bidirectional BLAST with S. cerevisiae gene, added by getModelFromHomology